Organisms with evidence: Escherichia coli str. K-12 substr. MG1655, Saccharolobus solfataricus, Saccharolobus solfataricus P2, Paracoccus laeviglucosivorans
Source: MetaCyc

Steps:
1. D-galactonate => H2O + 2-dehydro-3-deoxy-D-galactonate (EC 4.2.1.140, 4.2.1.6)
   enzyme: galactonate dehydratase, gene not recorded
   enzyme: D-galactonate dehydratase [Escherichia coli], encoded by dgoD (b4478)
   enzyme: D-galactonate dehydratase, gene not recorded; activated by Mn2+, Mg2+; inhibited by p-chloromercuribenzoate, iodoacetate, Zn2+, Cd2+, Cu2+, Hg2+
   enzyme: D-galactonate dehydratase [Sulfolobus solfataricus], encoded by SSO3198
2. 2-dehydro-3-deoxy-D-galactonate + ATP => H+ + 2-dehydro-3-deoxy-D-galactonate 6-phosphate + ADP (EC 2.7.1.178, 2.7.1.58)
   enzyme: 2-dehydro-3-deoxygalactonokinase [Escherichia coli], encoded by dgoK (b3693); located in cytosol
   enzyme: 2-dehydro-3-deoxygalactonokinase, gene not recorded
   enzyme: 2-dehydro-3-deoxygalactonokinase [Sulfolobus solfataricus], encoded by kdgK (SSO3195); cofactors: Mg2+
   enzyme: 2-dehydro-3-deoxygalactonokinase [Paracoccus laeviglucosivorans], encoded by lgnF
3. 2-dehydro-3-deoxy-D-galactonate 6-phosphate <=> D-glyceraldehyde 3-phosphate + pyruvate (EC 4.1.2.55, 4.1.2.21)
   enzyme: 2-dehydro-3-deoxy-6-phosphogalactonate aldolase, gene not recorded
   enzyme: 2-dehydro-3-deoxy-6-phosphogalactonate aldolase [Escherichia coli], encoded by dgoA (b4477); located in cytosol
   enzyme: 2-dehydro-3-deoxy-6-phosphogalactonate aldolase [Paracoccus laeviglucosivorans], encoded by lgnG

Genes (7): dgoD, SSO3198, dgoK, kdgK, lgnF, dgoA, lgnG

Pathway name: D-galactonate degradation

Identifier: GALACTCAT-PWY
Synonyms: D-galactonate catabolism
Pathway class: Uronic Acid Degradation
Expected taxonomic range: Archaea; Bacteria
